# Zinc finger protein 93 homolog (gene ZNF235, UniProt A1L537, BMDBP01804)

Organism: Bos taurus
Type: enzyme
General function: Involved in nucleic acid binding

## Associated metabolites
trans-Aconitic acid